# Everninomycin
KEGG compound C12050
Also called: Everninomicin

## Properties
  Formula: C70H97Cl2NO38
  Exact mass: 1629.5066
  Mol weight: 1631.4091

## Cross-references
  CAS: 53024-98-9
  PubChem: 14205
  ChEBI: 29581
  NIKKAJI: J1.666.373E
